Organism: Homo sapiens

Regulation collected from pathway and interaction resources:
- AR (Androgen receptor) regulates transcription of [this gene product] [HTRIdb; PMID 20610535]

Intercellular roles and location: intracellular

Target: PRR12
Identifier: Q9ULL5
Protein name: Proline-rich protein 12